Organism: Thermus thermophilus (strain ATCC BAA-163 / DSM 7039 / HB27)

Sub-pathway: UDP from UMP (UMPK route)
Step 1 of 1: Uridylate kinase, gene pyrH (TT_C0507), UniProt Q72KD9, EC 2.7.4.22
  UMP + ATP = UDP + ADP [RHEA:24400]
  Regulation: Inhibited by UTP.
  Location: Cytoplasm
  Function: Catalyzes the reversible phosphorylation of UMP to UDP.
  Evidence for the pathway: by sequence model

Sub-pathway: CTP from UDP
Step 2 of 2: CTP synthase, gene pyrG (TT_C1102), UniProt Q72IN0, EC 6.3.4.2
  UTP + L-glutamine + ATP + H2O = CTP + L-glutamate + ADP + phosphate + 2 H(+) [RHEA:26426]
  L-glutamine + H2O = L-glutamate + NH4(+) [RHEA:15889]
  UTP + NH4(+) + ATP = CTP + ADP + phosphate + 2 H(+) [RHEA:16597]
  Regulation: Allosterically activated by GTP, when glutamine is the substrate; GTP has no effect on the reaction when ammonia is the substrate. The allosteric effector GTP functions by stabilizing the protein conformation that binds the tetrahedral intermediate(s) formed during glutamine hydrolysis. Inhibited by the product CTP, via allosteric rather than competitive inhibition.
  Function: Catalyzes the ATP-dependent amination of UTP to CTP with either L-glutamine or ammonia as the source of nitrogen. Regulates intracellular CTP levels through interactions with the four ribonucleotide triphosphates.
  Evidence for the pathway: by sequence model

Pathway: CTP biosynthesis via de novo pathway (pyrimidine metabolism) in Thermus thermophilus (strain ATCC BAA-163 / DSM 7039 / HB27).
